One subsystem of Ankrah2021 - Genome scale metabolic model of Drosophila gut microbe Lactobacillus brevis (BioModels MODEL2002040005), a genome-scale metabolic model of Levilactobacillus brevis: 2 reactions and 2 genes.

- D-Aspartate ⇌ L-Aspartate in the cytoplasm. Aspartate racemase (EC 5.1.1.13), encoded by LbDm2_2646.
- L-Aspartate → Fumarate + Ammonium in the cytoplasm. L-aspartase (EC 4.3.1.1), encoded by LbDm2_0607.

Genes: LbDm2_0607, LbDm2_2646

Subsystem: Aspartate metabolism